Diuron
Chrysemys picta, Comparative Toxicogenomics Database, MeSH D004237

Interactions in context:
- Diuron inhibits the reaction [[6-fluorotestosterone co-treated with Norgestrel] binds to and results in increased activity of AR protein] (PMID 33049310)
- Diuron binds to and results in increased activity of ESR1 protein (PMID 33049310)
